Pathway figure: Functional Analysis of MycCI and MycG, Cytochrome P450 Enzymes involved in Biosynthesis of Mycinamicin Macrolide Antibiotics
Paper: Functional Analysis of MycCI and MycG, Cytochrome P450 Enzymes involved in Biosynthesis of Mycinamicin Macrolide Antibiotics. Yojiro Anzai, et al. Chem Biol. ;15(9):950-959. PMC2774819, F1

Caption: Methyl groups introduced by O-methyltransferases, and oxidation steps catalyzed by cytochrome P450 enzymes are highlighted in green and red, respectively. Bold arrows represent the main pathway, whereas thin arrows indicate a shunt pathway. The dashed arrow indicates low-level conversion as previously reported (). Color codes in the myc gene cluster are: Red, cytochrome P450 genes; purple, ferredoxin gene; indigo blue, polyketide synthetase genes; blue, glycosyltransferase genes; orange, O-methyltransferase genes; green, deoxysugar biosynthetic genes; yellow, self-resistance gene (rRNA methyltransferase gene).
